# NagQ regulon

Organism: Pseudomonas aeruginosa PAO1
Source: RegPrecise 3
Regulator type: Transcription factor
Regulation mode: repressor
Size: 5 genes in 1 operons
Method: comparative genomics reconstruction; positions are relative to the first gene's start codon

Regulated operons:
- nagQ-PA3758-nagB2-ptsI-PA3761. Sites: TGGCATTGACGTGGTATT at -82 (score 5.3); TGGTATTCAAGTGGTATT at -71 (score 5.5). Genes: nagQ (PA3757): Predicted transcriptional regulator of N-Acetylglucosamine utilization, GntR family; PA3758: N-acetylglucosamine-6-phosphate deacetylase (EC 3.5.1.25); nagB2 (PA3759): Glucosamine-6-phosphate deaminase [isomerizing], alternative (EC 3.5.99.6); ptsI (PA3760): PTS system, glucose-specific IIA component (EC 2.7.1.69) / Phosphocarrier protein of PTS system / Phosphoenolpyruvate-protein phosphotransferase of PTS system (EC 2.7.3.9); PA3761: PTS system, N-acetylglucosamine-specific IIA component (EC 2.7.1.69) / PTS system, N-acetylglucosamine-specific IIB component (EC 2.7.1.69) / PTS system, N-acetylglucosamine-specific IIC component (EC 2.7.1.69).

Biological process: N-acetylglucosamine utilization
Effector: N-acetylglucosamine
Regulator family: GntR/Others
Regulator locus tag: PA3757
Regulog: NagQ - Pseudomonadaceae
